Causal activity model. Organism: Homo sapiens.

1. activity of TGFA [direct assay: PMID 8702723]
   is causally upstream of or within ERBB2-EGFR signaling pathway [direct assay: PMID 8702723]
2. receptor ligand activity, enabled by TGFA [direct assay: PMID 8702723]
Other statements:
- TGFA (located in extracellular region) [direct assay: PMID 8702723]

Gene products: TGFA

Model: TGFA (HGNC:11765 )